MNXR172700: L-iditol 2-dehydrogenase

Reaction: NADH + Unknown = (2R)-3-Butene-1,2-diol + NAD(+)
Not balanced or not checked.
Compounds:
- NADH (MNXM10; chebi:57945), C21H27N7O14P2, charge -2, SMILES NC(=O)C1=CN([C@@H]2O[C@H](COP(=O)([O-])OP(=O)([O-])OC[C@H]3O[C@@H](N4C=NC5=C4N=CN=C5N)[C@H](O)[C@@H]3O)[C@@H](O)[C@H]2O)C=CC1
- Unknown (MNXM1104963; sabiorkM:7)
- (2R)-3-Butene-1,2-diol (MNXM1100105; sabiorkM:30840)
- NAD(+) (MNXM8; chebi:57540), C21H26N7O14P2, charge -1, SMILES NC(=O)C1=CC=C[N+]([C@@H]2O[C@H](COP(=O)([O-])OP(=O)([O-])OC[C@H]3O[C@@H](N4C=NC5=C4N=CN=C5N)[C@H](O)[C@@H]3O)[C@@H](O)[C@H]2O)=C1
EC numbers: 1.1.1.14 (L-iditol 2-dehydrogenase)

The same reaction in each source database:
- SABIO-RK 14893: NAD+ + (2R)-3-Butene-1,2-diol = Unknown + NADH + H+
